Reaction: a cis-delta19-C38:1-[acp] (MNXM11086) + H(+) (MNXM1) + a malonyl-[acp] (MNXM731939) = a cis-delta21-3-oxo-C40:1-[acp] (MNXM11088) + CO2 (MNXM13) + a soluble [acyl-carrier protein] (MNXM740695)
Mass and charge balanced.

The same reaction in each source database:
- MetaCyc: a cis-delta19-C38:1-[acp] + a malonyl-[acp] + H+ => a cis-delta21-3-oxo-C40:1-[acp] + a soluble [acyl-carrier protein] + CO2

Names: cis-delta21-3-oxo-C40:1-[acyl-carrier protein] synthase; meromycolic acid 3-oxoacyl-(acyl carrier protein) synthase I
EC numbers: 2.3.1.293 (meromycolic acid 3-oxoacyl-(acyl carrier protein) synthase I)
Source identifiers: MetaCyc RXN1G-132
MetaNetX MNXR123473
